Regulon: MraZ regulon
Organism: Escherichia coli K-12 MG1655
Source: RegulonDB 14.5
Regulator type: transcription factor
Targets: 18 genes (0 activated, 18 repressed, 0 both)
Site symmetry: inverted-repeat
Sequences: binding site in capitals, flanks in lower case
MraZ is a transcriptional repressor involved in the control of cell division and cell wall genes . Based on differential gene expression analysis comparing the WT to a mraZ mutant, 100 genes under the control of MraZ were identified . The analysis showed that three successive TGGGN direct repeats are separated by two consecutive 5-nt spacers . The MraZ protein is highly conserved in bacteria , and MraW is more universal . MraZ is similar in both structure and sequence to the DNA-binding transition-state regulator AbrB from Bacillus subtilis . A preliminary analysis of the crystal structure of MraZ has been published . It was previously suggested that MraZ is an inhibitor of the RsmH methyltransferase , but this report has since been retracted . A mraZ null mutation has been generated .
Encoded by: mraZ
Also called: YabB; MraZ
Active forms: MraZ

Regulated transcription units and genes:
- mraZW-ftsLIO-murEF-mraY-murD-ftsW-murGC-ddlB-ftsQAZ-lpxC (promoter mraZp, sigma70): mraZ, DNA-binding transcriptional repressor MraZ; rsmH, 16S rRNA m4C1402 methyltransferase; ftsL, cell division protein FtsL; ftsI, peptidoglycan DD-transpeptidase FtsI; ftsO, small regulatory RNA FtsO; murE, UDP-N-acetylmuramoyl-L-alanyl-D-glutamate—2,6-diaminopimelate ligase; murF, UDP-N-acetylmuramoyl-tripeptide—D-alanyl-D-alanine ligase; mraY, phospho-N-acetylmuramoyl-pentapeptide-transferase; murD, UDP-N-acetylmuramoyl-L-alanine—D-glutamate ligase; ftsW, peptidoglycan glycosyltransferase FtsW; murG, N-acetylglucosaminyl transferase; murC, UDP-N-acetylmuramate—L-alanine ligase; ddlB, D-alanine—D-alanine ligase B; ftsQ, cell division protein FtsQ; ftsA, cell division protein FtsA; ftsZ, cell division protein FtsZ; lpxC, UDP-3-O-acyl-N-acetylglucosamine deacetylase
    repressor, site ctcctttcagTGGGAaattgtgggg at -3.0 from the transcription start; confirmed evidence (automated inference based on similarity to consensus sequences; binding of purified proteins; site mutation; gene expression analysis; high-throughput dna affinity purification (dap) sequencing). PMID 24659771, 34824476
    repressor, site tgggaaattgTGGGGcaaagtggga at 8.0 from the transcription start; confirmed evidence (automated inference based on similarity to consensus sequences; binding of purified proteins; site mutation; gene expression analysis; high-throughput dna affinity purification (dap) sequencing). PMID 24659771, 34824476
    repressor, site tggggcaaagTGGGAataaggggtg at 18.0 from the transcription start; confirmed evidence (automated inference based on similarity to consensus sequences; binding of purified proteins; site mutation; gene expression analysis; high-throughput dna affinity purification (dap) sequencing). PMID 24659771, 34824476
- mioC (promoter mioCp): mioC, flavoprotein MioC
    repressor, site gcttttttaaTCCCAtacttttcca at -54.0 from the transcription start; strong evidence (binding of purified proteins; gene expression analysis). PMID 24659771
    repressor, site tcccatacttTTCCAcaggtagatc at -44.0 from the transcription start; strong evidence (automated inference based on similarity to consensus sequences; binding of purified proteins; gene expression analysis). PMID 24659771
    repressor, site cacaggtagaTCCCAacgcgttcac at -31.0 from the transcription start; strong evidence (automated inference based on similarity to consensus sequences; binding of purified proteins; gene expression analysis). PMID 24659771
